Challenges and opportunities of bioprocessing 5-aminolevulinic acid using genetic and metabolic engineering: a critical review
Challenges and opportunities of bioprocessing 5-aminolevulinic acid using genetic and metabolic engineering: a critical review. Ying-Chen Yi, et al. Bioresour Bioprocess. 2021 Dec;8(1):100. PMC10991938, F2

The C5 pathway for 5-ALA and heme synthesis. The up and down arrows beside the gene indicate the up- or down-regulation of the gene which can increase 5-ALA accumulation
